One subsystem of iAF1260, a genome-scale metabolic model of Escherichia coli str. K-12 substr. MG1655: 8 reactions and 10 genes.

- Isocitrate → Glyoxylate + Succinate in the cytosol. Isocitrate lyase (EC 4.1.3.1), encoded by aceA.
- Acetyl-CoA + Glyoxylate + H2O → CoA + H+ + L-Malate in the cytosol. Malate synthase (EC 2.3.3.9), encoded by glcB or aceB.
- L-Malate + NAD+ → CO2 + NADH + Pyruvate in the cytosol. Malic enzyme (NAD) (EC 1.1.1.38, 1.1.1.39), encoded by maeA.
- L-Malate + NADP+ → CO2 + NADPH + Pyruvate in the cytosol. Malic enzyme (NADP) (EC 1.1.1.40), encoded by maeB.
- H2O + Diphosphate → H+ + 2 Phosphate in the cytosol. Inorganic diphosphatase (EC 3.6.1.1), encoded by ppx or umpG or ppa.
- H2O + Inorganic triphosphate → H+ + Phosphate + Diphosphate in the cytosol. Inorganic triphosphatase (EC 3.6.1.25), encoded by ppx or umpG.
- CO2 + H2O + Phosphoenolpyruvate → H+ + Oxaloacetate + Phosphate in the cytosol. Phosphoenolpyruvate carboxylase (EC 4.1.1.31), encoded by ppc.
- ATP + Oxaloacetate → ADP + CO2 + Phosphoenolpyruvate in the cytosol. Phosphoenolpyruvate carboxykinase (EC 4.1.1.49), encoded by pck.

Genes: aceA, glcB, aceB, maeA, maeB, ppx, umpG, ppa, ppc, pck

Subsystem: Anaplerotic Reactions